HMGN4 (Homo sapiens): relations recorded in Comparative Toxicogenomics Database

HMGN4 is affected by 2-methylcholine [PMID 21179406]; 4,4'-sulfonyldiphenol [PMID 34186270]; Bisphenol B [PMID 34186270]; aristolochic acid A [PMID 33212167]; bisphenol A [PMID 34186270]; cyclosporin A [PMID 20106945]; dicrotophos [PMID 28302478]; doxorubicin [PMID 29803840]; methyl methanesulfonate [PMID 23649840]; potassium chromate [PMID 22714537]; temozolomide [PMID 31758290]; urethane [PMID 28818685].